Ortholog: replication initiation protein RepC
KEGG ortholog K18996
Symbol: repC

## Functional classification
KEGG Orthology (KO) > Brite Hierarchies > Protein families: genetic information processing > DNA replication proteins
DNA replication proteins > Prokaryotic type > DNA Replication Initiation Factors > Initiation factors (bacterial)

## References
Petersen J et al. Diversity and evolution of repABC type plasmids in Rhodobacterales. Environ Microbiol 11:2627-38 (2009) PMID:19601964
